[(1R)-2,2,3-trimethyl-5-oxocyclopent-3-enyl]acetyl-CoA,NADPH:oxygen oxidoreductase (1,5-lactonizing)
KEGG reaction R10044

## Equation
[(1R)-2,2,3-Trimethyl-5-oxocyclopent-3-enyl]acetyl-CoA + Oxygen + NADPH + H+ <=> [(2R)-3,3,4-Trimethyl-6-oxo-3,6-dihydro-1H-pyran-2-yl]acetyl-CoA + NADP+ + H2O

## Compounds
H2O (C00001, H2O)
NADPH (C00005, C21H30N7O17P3)
NADP+ (C00006, C21H29N7O17P3)
Oxygen (C00007, O2)
H+ (C00080, H)
[(1R)-2,2,3-Trimethyl-5-oxocyclopent-3-enyl]acetyl-CoA (C07160, C31H48N7O18P3S)
[(2R)-3,3,4-Trimethyl-6-oxo-3,6-dihydro-1H-pyran-2-yl]acetyl-CoA (C20321, C31H48N7O19P3S)

## Substrate-product pairs
NADPH / NADP+ (RC00001)
[(1R)-2,2,3-Trimethyl-5-oxocyclopent-3-enyl]acetyl-CoA / [(2R)-3,3,4-Trimethyl-6-oxo-3,6-dihydro-1H-pyran-2-yl]acetyl-CoA (RC03033)

## Pathways
Pinene, camphor and geraniol degradation (map00907)
Microbial metabolism in diverse environments (map01120)

## Enzymes
(2,2,3-trimethyl-5-oxocyclopent-3-enyl)acetyl-CoA 1,5-monooxygenase (EC 1.14.13.160)

## Orthologs
(2,2,3-trimethyl-5-oxocyclopent-3-enyl)acetyl-CoA 1,5-monooxygenase (otemo, K21730)

## Cross-references
RHEA: 33018
